Organism: Yersinia enterocolitica serotype O:8 / biotype 1B (strain NCTC 13174 / 8081)

Member: Cysteine desulfuration protein SufE, gene sufE (YE2167), UniProt A1JPC1
  Location: Cytoplasm
  Function: Participates in cysteine desulfuration mediated by SufS. Cysteine desulfuration mobilizes sulfur from L-cysteine to yield L-alanine and constitutes an essential step in sulfur metabolism for biosynthesis of a variety of sulfur-containing biomolecules. Functions as a sulfur acceptor for SufS, by mediating the direct transfer of the sulfur atom from the S-sulfanylcysteine of SufS, an intermediate product of cysteine desulfuration process.
  Evidence for the pathway: by sequence model

Pathway: iron-sulfur cluster biosynthesis (cofactor biosynthesis) in Yersinia enterocolitica serotype O:8 / biotype 1B (strain NCTC 13174 / 8081).
